Caption: Synthesis of EPO(1–28).
Paper: The Winding Pathway to Erythropoietin Along the Chemistry–Biology Frontier: A Success At Last. Rebecca M. Wilson, et al. Angew Chem Int Ed Engl. ;52(30):7646-7665. PMC4729195, SF18
Pathway figure: Synthesis of EPO(1–28)
